Relations of Homo sapiens LARP1 in PhosphoSitePlus, through Pathway Commons

LARP1 has its phosphorylation controlled by CDK2 [PMID 15302935, 16964243, 17494752, 17924679, 18187866, 18212344 and 63 more]; MTOR [PMID 15302935, 16964243, 17494752, 18187866, 18212344, 18220336 and 62 more].